MNXR189996: reaction in the MetaNetX namespace

Reaction: CMP + a ganglioside GT1a (d18:1(4E)) = CMP-N-acetyl-beta-neuraminate + a ganglioside GD1a (d18:1(4E))
Not balanced or not checked.

The same reaction in each source database:
- Rhea 41768: a ganglioside GD1a (d18:1(4E)) + CMP-N-acetyl-beta-neuraminate = a ganglioside GT1a (d18:1(4E)) + CMP + H(+)
